Relations of Homo sapiens CLYBL in Recon X, through Pathway Commons
These relations were computed from reaction records, so a cited paper may support only one of the underlying steps.

CLYBL catalyses a step that follows the step catalysed by ACO1 [PMID 10419470, 11741334, 17244191, 17244192]; IREB2 [PMID 10419470, 11741334, 17244191, 17244192]; SLC13A2 [PMID 8946005, 8967342, 11741334, 12177002, 12445824]; SLC13A5 [PMID 8946005, 8967342, 11741334, 12177002, 12445824].
CLYBL catalyses a step that precedes the step catalysed by AACS [PMID 10843999, 11741334, 12623130, 24334609]; ACSS2 [PMID 10843999, 11741334, 12623130, 24334609]; ACY1 [PMID 9518469, 11741334]; ACY3 [PMID 8252036, 10837925, 11741334]; GOT1 [PMID 2225456, 6930651, 11741334]; MDH1 [PMID 6625603, 9933076, 11741334, 15565635, 24334609]; MDH1B [PMID 9933076, 11741334, 15565635]; PCK1 [PMID 8325643, 11741334, 17211624, 17888579, 17888580]; SLC7A9 [PMID 11741334, 12739169].
CLYBL controls consumption of citrate(3-) [PMID 11741334].
CLYBL controls production of Oxaloacetate [PMID 11741334]; acetate [PMID 11741334].